AM4113
Saimiri sciureus, Comparative Toxicogenomics Database, MeSH C529765

Effects on cell and tissue processes:
- AM4113 inhibits the reaction [Cocaine results in increased behavioral response to nicotine] (PMID 26888056)
- AM4113 inhibits the reaction [Dronabinol results in increased behavioral response to nicotine] (PMID 26888056)
- AM4113 inhibits the reaction [Nicotine results in increased behavioral response to nicotine] (PMID 26888056)
- AM4113 inhibits the reaction [Cocaine results in increased chemosensory behavior] (PMID 26888056)
- AM4113 inhibits the reaction [[Cocaine results in increased chemosensory behavior] which results in increased susceptibility to Dronabinol] (PMID 26888056)
- AM4113 inhibits the reaction [Dronabinol results in increased chemosensory behavior] (PMID 26888056)
- AM4113 inhibits the reaction [[Dronabinol results in increased chemosensory behavior] which results in increased susceptibility to Dronabinol] (PMID 26888056)
- AM4113 inhibits the reaction [Nicotine results in increased chemosensory behavior] (PMID 26888056)
- AM4113 inhibits the reaction [[Nicotine results in increased chemosensory behavior] which results in increased susceptibility to Dronabinol] (PMID 26888056)
